Relations of Homo sapiens dehydroepiandrosterone in HumanCyc, through Pathway Commons
The pairs below are inferred automatically from reactions and complexes. Any citations are for those, not for the pair itself.

dehydroepiandrosterone is produced from androst-5-ene-3beta,17beta-diol; dehydroepiandrosterone sulfate(1-) [PMID 2668275, 6957717].
dehydroepiandrosterone is used to produce adenosine 3',5'-bismonophosphate(4-) [PMID 1588921, 2268288, 8185618, 11457664, 11535246]; dehydroepiandrosterone sulfate(1-) [PMID 1588921, 2268288, 8185618, 11457664, 11535246].
dehydroepiandrosterone reacts with 3'-phosphonato-5'-adenylyl sulfate(4-) [PMID 1588921, 2268288, 8185618, 11457664, 11535246].